EC 2.1.1.175, tricin synthase (SABIO-RK enzyme)
Other names: S-adenosyl-L-methionine:tricetin 3',5'-O-dimethyltransferase; ROMT-17; ROMT-15; HvOMT1; ZmOMT1
Class: Transferases > Transferring one-carbon groups > Methyltransferases

Reactions measured:
- 2 S-Adenosyl-L-methionine + Tricetin <-> 2 S-Adenosyl-L-homocysteine + Tricin
- S-Adenosyl-L-methionine + Luteolin <-> S-Adenosyl-L-homocysteine + 5,7,4'-Trihydroxy-3'-methoxyflavone
- S-Adenosyl-L-methionine + Myricetin <-> S-Adenosyl-L-homocysteine + Laricitrin
- S-Adenosyl-L-methionine + Caffeoyl-CoA <-> S-Adenosyl-L-homocysteine + Feruloyl-CoA